PHACTR4 (phosphatase and actin regulator 4)
Signalling relations curated in SPIKE. Organism: Homo sapiens.

- Upstream: ATM regulates (effect not stated) PHACTR4 by phosphorylation [Matsuoka 2007, PMID 17525332]